# Glycine regulon

Organism: Staphylococcus epidermidis ATCC 12228
Source: RegPrecise 3
Regulator type: RNA regulatory element
Size: 3 genes in 1 operons
Method: comparative genomics reconstruction; positions are relative to the first gene's start codon

Regulated operons:
Operon gcvT-gcvP1-gcvP2
  Element: ATTGATCAGTATTAG... at -222 (score 51.9)
  gcvT (SE1222): Aminomethyltransferase (glycine cleavage system T protein) (EC 2.1.2.10)
  gcvP1 (SE1221): Glycine dehydrogenase [decarboxylating] (glycine cleavage system P1 protein) (EC 1.4.4.2)
  gcvP2 (SE1220): Glycine dehydrogenase [decarboxylating] (glycine cleavage system P2 protein) (EC 1.4.4.2)

Biological process: Glycine metabolism
Effector: Glycine
Regulator family: RF00504
Regulog: Glycine - Staphylococcaceae
